A KEGG ortholog group

[Functional classification]
- KEGG Orthology (KO) > Brite Hierarchies > Protein families: genetic information processing > Ribosome biogenesis
- Enzymes > 5. Isomerases > 5.6  Isomerases altering macromolecular conformation > 5.6.2  Enzymes altering nucleic acid conformation > 5.6.2.7  DEAD-box RNA helicase
- Ribosome biogenesis > Prokaryotic type > rRNA helicases

Name of this ortholog: ATP-dependent RNA helicase SrmB
KEGG ortholog K05590
Symbol: srmB
EC: 5.6.2.7

[Genes in model organisms]
- Escherichia coli K-12 MG1655: srmB
- Pseudomonas aeruginosa PAO1: PA3466

[Cross-references]
- COG: COG0513
- GO: 0003724

[References]
- Charollais J et al. The DEAD-box RNA helicase SrmB is involved in the assembly of 50S ribosomal subunits in Escherichia coli. Mol Microbiol 48:1253-65 (2003) PMID:12787353
